MNXR193227: carboxylesterase

Reaction: methyl L-phenylalaninate (MNXM157899) + H2O (WATER) = methanol (MNXM729799) + L-phenylalanine (MNXM741664)
Mass and charge balanced.
Compounds:
- methyl L-phenylalaninate (MNXM157899; chebi:49339), C10H13NO2, charge 0, SMILES COC(=O)[C@@H](N)CC1=CC=CC=C1
- H2O (WATER; mnx:WATER), H2O, charge 0, SMILES [H]O[H]
- methanol (MNXM729799; chebi:17790), CH4O, charge 0, SMILES [H]OC([H])([H])[H]
- L-phenylalanine (MNXM741664; chebi:58095), C9H11NO2, charge 0, SMILES [NH3+][C@@H](CC1=CC=CC=C1)C(=O)[O-]
EC numbers: 3.1.1.1 (carboxylesterase)

The same reaction in each source database:
- MetaCyc RXN-21569: L-phenylalanine methyl ester + H2O => L-phenylalanine + methanol + H+
